Candidate Homo sapiens genes, from OCR of the figure and alias matching: DKK1, PDK1, MTOR

Caption: Current therapeutic targets in gastric cancer and GEJ adenocarcinoma. 5-FU 5-fluorouracil, VEGFR vascular endothelial growth factor receptor, HER2 human epidermal growth factor receptor 2, CLDN18.2 claudin 18.2, PD-1 programmed cell death protein 1, FGFR2b fibroblast growth factor receptor 2b, DKK1 Dickkopf WNT signaling pathway inhibitor 1. Therapies that are recommended by international guidelines are marked in red. Therapies with preclinical or only low levels of clinical evidence are highlighted in blue
Paper: Digestive cancers: mechanisms, therapeutics and management. Tianzuo Zhan, et al. Signal Transduct Target Ther. 2025;10(NA). PMC11733248, F2
Pathway figure: Current therapeutic targets in gastric cancer and GEJ adenocarcinoma
